A compound

Properties
  Formula: C6H10O7
  Exact mass: 194.0427
  Mol weight: 194.14

Name of this compound: 2-Dehydro-D-galactonate
KEGG compound C03342

Comment
  D-Galactonate

Cross-references
  PubChem: 6185
  ChEBI: 28023
  NIKKAJI: J383.015B
